Reaction: D-glucose = 1 3 beta D Glucan + H2O
Not balanced or not checked.

The same reaction in each source database:
- BiGG: D-Glucose = H2O H2O + 1 3 beta D Glucan C6H10O5

Names: Endo 1 3 beta glucan glucohydrase; Exo 1 3 beta glucan glucohydrase

Source identifiers: BiGG 13BGH, BiGG 13BGHe
MetaNetX MNXR94686
